Malonyl-CoA biosynthesis in Photorhabdus laumondii subsp. laumondii (strain DSM 15139 / CIP 105565 / TT01) (Photorhabdus luminescens subsp. laumondii)

Class: Lipid metabolism

Sub-pathway: malonyl-CoA from acetyl-CoA
Step 1 of 1: Acetyl-coenzyme A carboxylase carboxyl transferase subunit alpha, gene accA (plu0688), UniProt Q7N8N1, EC 2.1.3.15
  N(6)-carboxybiotinyl-L-lysyl-[protein] + acetyl-CoA = N(6)-biotinyl-L-lysyl-[protein] + malonyl-CoA [RHEA:54728]
  Location: Cytoplasm
  Function: Component of the acetyl coenzyme A carboxylase (ACC) complex. First, biotin carboxylase catalyzes the carboxylation of biotin on its carrier protein (BCCP) and then the CO(2) group is transferred by the carboxyltransferase to acetyl-CoA to form malonyl-CoA.
  Evidence for the pathway: by sequence model
Step 1 of 1: Acetyl-coenzyme A carboxylase carboxyl transferase subunit beta, gene accD (plu3171), UniProt Q7N2B5, EC 2.1.3.15
  N(6)-carboxybiotinyl-L-lysyl-[protein] + acetyl-CoA = N(6)-biotinyl-L-lysyl-[protein] + malonyl-CoA [RHEA:54728]
  Cofactors: Zn(2+)
  Location: Cytoplasm
  Evidence for the pathway: by sequence model
